Pathway figure: Histone Lysine Methylation and Long Non-Coding RNA: The New Target Players in Skeletal Muscle Cell Regeneration
Paper: Histone Lysine Methylation and Long Non-Coding RNA: The New Target Players in Skeletal Muscle Cell Regeneration. Magdaleena Naemi Mbadhi, et al. Front Cell Dev Biol. 2021;9:759237. PMC8678087, F1
Possible Homo sapiens genes, matched automatically to the figure's text: PAX3, PAX7, MYF5, MYOG
Possible Mus musculus genes, matched automatically to the figure's text: Pax3, Pax7, Myf5, Myog

Caption: The myogenic regulatory factors (MRFs) pathway during skeletal muscle development and regeneration. Satellite stem cells remain in a quiescent state until activation upon muscle injury. Quiescent satellite stem cells expressing Pax7 are activated to committed progenitor cells expressing Myf5. However, a portion of the cells undergoesself-renewal to regenerate the stem cell pool. Proliferating myoblasts express Myf5 and MyoD while Pax7 is downregulated. MyoD is the master regulator of myoblast differentiation that initiates proliferating myoblast cells to exit the cell cycle. Differentiation and fusion precede to form myofibers under the regulation of MyoG and Mrf4.
